Organism: Mus musculus
Source: UbiBrowser, known E3 ligase substrates

Substrates (4):
- Tfrc (transferrin receptor): PMID 22199232
- Fas (Fas cell surface death receptor): PMID 22199232
- H2-Ab1 (histocompatibility 2, class II antigen A, beta 1): PMID 22199232
- Cd86 (CD86 antigen): PMID 22199232

E3 family: RING
E3 ubiquitin ligase: Marchf1 (membrane associated ring-CH-type finger 1)
